One subsystem of Dias2019 - GSM model of S. pneumoniae R6 (BioModels BIOMD0000001090), a genome-scale metabolic model of Streptococcus pneumoniae R6: 46 reactions and 41 genes.

reaction | equation | compartment | EC | gene rule | PMID
ATP+dAMP<=>ADP+dADP | dAMP + ATP <=> ADP + dADP | cytoplasmic | 2.7.4.11, 2.7.4.3 | adk [spr0210] | -
ATP+NH3+CO2=>ADP+Carbamoylphosphate | NH3 + ATP + CO2 => ADP + Carbamoyl phosphate | cytoplasmic | 2.7.2.2 | arcC [spr1958] | -
GTP+Thioredoxin=>dGTP+Thioredoxindisulfide+H2O | GTP + Thioredoxin => H2O + dGTP + Thioredoxin disulfide | cytoplasmic | 1.17.4.2 | nrdD [spr0183] | -
dGTP+H2O=>dGMP+Diphosphate | H2O + dGTP => dGMP + Diphosphate | cytoplasmic | 3.6.1.19 | spr1695 | -
ATP+dGMP<=>ADP+dGDP | dGMP + ATP <=> dGDP + ADP | cytoplasmic | 2.7.4.12, 2.7.4.8 | gmk [spr1583] | -
ATP+Thioredoxin=>dATP+Thioredoxindisulfide+H2O | ATP + Thioredoxin => H2O + dATP + Thioredoxin disulfide | cytoplasmic | 1.17.4.2 | nrdD [spr0183] | -
Thioredoxin+ADP=>dADP+Thioredoxindisulfide+H2O | Thioredoxin + ADP => H2O + Thioredoxin disulfide + dADP | cytoplasmic | 1.17.4.1 | nrdE [spr1065] and nrdF [spr1066] | -
GDP+Thioredoxin=>dGDP+Thioredoxindisulfide+H2O | Thioredoxin + GDP => H2O + dGDP + Thioredoxin disulfide | cytoplasmic | 1.17.4.1 | nrdE [spr1065] and nrdF [spr1066] | -
ATP+D-Ribose5-phosphate=>AMP+5-Phospho-alpha-D-ribose1-diphosphate | ATP + D-Ribose 5-phosphate => 5-Phospho-alpha-D-ribose 1-diphosphate + AMP | cytoplasmic | 2.7.6.1 | prsA [spr0028] or prs [spr1002] | -
Guanine+5-Phospho-alpha-D-ribose1-diphosphate=>GMP+Diphosphate | 5-Phospho-alpha-D-ribose 1-diphosphate + Guanine => GMP + Diphosphate | cytoplasmic | 2.4.2.8 | hgt [spr0011] | -
GMP+NADPH+H+=>IMP+NH3+NADP+ | H+ + GMP + NADPH => NADP+ + NH3 + IMP | cytoplasmic | 1.7.1.7 | guaC [spr1128] | -
GTP+IMP+L-Aspartate=>GDP+Orthophosphate+N6-(1,2-Dicarboxyethyl)-AMP | L-Aspartate + GTP + IMP => N6-(1,2-Dicarboxyethyl)-AMP + Orthophosphate + GDP | cytoplasmic | 6.3.4.4 | purA [spr0021] | -
N6-(1,2-Dicarboxyethyl)-AMP=>Fumarate+AMP | N6-(1,2-Dicarboxyethyl)-AMP => AMP + Fumarate | cytoplasmic | 4.3.2.2 | purB [spr0056] | -
1-(5'-Phosphoribosyl)-5-amino-4-(N-succinocarboxamide)-imidazole<=>Fumarate+1-(5'-Phosphoribosyl)-5-amino-4-imidazolecarboxamide | 1-(5'-Phosphoribosyl)-5-amino-4-(N-succinocarboxamide)-imidazole <=> Fumarate + 1-(5'-Phosphoribosyl)-5-amino-4-imidazolecarboxamide | cytoplasmic | 4.3.2.2 | purB [spr0056] | -
10-Formyltetrahydrofolate+1-(5'-Phosphoribosyl)-5-amino-4-imidazolecarboxamide=>Tetrahydrofolate+1-(5'-Phosphoribosyl)-5-formamido-4-imidazolecarboxamide | 10-Formyltetrahydrofolate + 1-(5'-Phosphoribosyl)-5-amino-4-imidazolecarboxamide => Tetrahydrofolate + 1-(5'-Phosphoribosyl)-5-formamido-4-imidazolecarboxamide | cytoplasmic | 2.1.2.3 | purH [spr0051] | -
1-(5'-Phosphoribosyl)-5-formamido-4-imidazolecarboxamide=>IMP+H2O | 1-(5'-Phosphoribosyl)-5-formamido-4-imidazolecarboxamide => H2O + IMP | cytoplasmic | 2.1.2.3, 3.5.4.10 | purH [spr0051] | -
IMP+H2O=>Inosine+Orthophosphate | H2O + IMP => Orthophosphate + Inosine | cytoplasmic | 3.1.3.5 | spr1057 | -
Inosine+Orthophosphate<=>Hypoxanthine+alpha-D-Ribose1-phosphate | Orthophosphate + Inosine <=> alpha-D-Ribose 1-phosphate + Hypoxanthine | cytoplasmic | 2.4.2.1, 2.4.2.15 | pnp [spr0734] or deoD [spr0738] | -
IMP+Diphosphate<=>Hypoxanthine+5-Phospho-alpha-D-ribose1-diphosphate | Diphosphate + IMP <=> 5-Phospho-alpha-D-ribose 1-diphosphate + Hypoxanthine | cytoplasmic | 2.4.2.8 | hgt [spr0011] | -
L-Glutamine+5-Phospho-alpha-D-ribose1-diphosphate+H2O=>5-Phosphoribosylamine+Diphosphate+L-Glutamate | H2O + 5-Phospho-alpha-D-ribose 1-diphosphate + L-Glutamine => 5-Phosphoribosylamine + L-Glutamate + Diphosphate | cytoplasmic | 2.4.2.14 | purF [spr0047] | -
ATP+5-Phosphoribosylamine+Glycine=>ADP+Orthophosphate+5'-Phosphoribosylglycinamide | 5-Phosphoribosylamine + ATP + Glycine => 5'-Phosphoribosylglycinamide + Orthophosphate + ADP | cytoplasmic | 6.3.4.13 | purD [spr0052] | -
10-Formyltetrahydrofolate+5'-Phosphoribosylglycinamide=>Tetrahydrofolate+5'-Phosphoribosyl-N-formylglycinamide | 5'-Phosphoribosylglycinamide + 10-Formyltetrahydrofolate => Tetrahydrofolate + 5'-Phosphoribosyl-N-formylglycinamide | cytoplasmic | 2.1.2.2 | purN [spr0049] | -
ATP+5'-Phosphoribosyl-N-formylglycinamide+L-Glutamine+H2O=>ADP+Orthophosphate+2-(Formamido)-N1-(5'-phosphoribosyl)acetamidine+L-Glutamate | H2O + 5'-Phosphoribosyl-N-formylglycinamide + ATP + L-Glutamine => 2-(Formamido)-N1-(5'-phosphoribosyl)acetamidine + Orthophosphate + ADP + L-Glutamate | cytoplasmic | 6.3.5.3 | purL [spr0046] | -
ATP+2-(Formamido)-N1-(5'-phosphoribosyl)acetamidine=>ADP+Orthophosphate+Aminoimidazoleribotide | 2-(Formamido)-N1-(5'-phosphoribosyl)acetamidine + ATP => Aminoimidazole ribotide + Orthophosphate + ADP | cytoplasmic | 6.3.3.1 | purM [spr0048] | -
ATP+Aminoimidazoleribotide+HCO3-+H+=>ADP+Orthophosphate+5-Carboxyamino-1-(5-phospho-D-ribosyl)imidazole | H+ + Aminoimidazole ribotide + ATP + HCO3- => 5-Carboxyamino-1-(5-phospho-D-ribosyl)imidazole + Orthophosphate + ADP | cytoplasmic | 6.3.4.18 | - | -
5-Carboxyamino-1-(5-phospho-D-ribosyl)imidazole=>1-(5-Phospho-D-ribosyl)-5-amino-4-imidazolecarboxylate | 5-Carboxyamino-1-(5-phospho-D-ribosyl)imidazole => 1-(5-Phospho-D-ribosyl)-5-amino-4-imidazolecarboxylate | cytoplasmic | 5.4.99.18 | purE [spr0053] | -
ATP+1-(5-Phospho-D-ribosyl)-5-amino-4-imidazolecarboxylate+L-Aspartate<=>ADP+Orthophosphate+1-(5'-Phosphoribosyl)-5-amino-4-(N-succinocarboxamide)-imidazole | L-Aspartate + 1-(5-Phospho-D-ribosyl)-5-amino-4-imidazolecarboxylate + ATP <=> Orthophosphate + ADP + 1-(5'-Phosphoribosyl)-5-amino-4-(N-succinocarboxamide)-imidazole | cytoplasmic | 6.3.2.6 | purC [spr0045] | -
Adenine+5-Phospho-alpha-D-ribose1-diphosphate=>AMP+Diphosphate | 5-Phospho-alpha-D-ribose 1-diphosphate + Adenine => AMP + Diphosphate | cytoplasmic | 2.4.2.7 | apt [spr1435] | -
Adenine+alpha-D-Ribose1-phosphate<=>Adenosine+Orthophosphate | alpha-D-Ribose 1-phosphate + Adenine <=> Adenosine + Orthophosphate | cytoplasmic | 2.4.2.1 | deoD [spr0738] or pnp [spr0734] | -
Xanthosine+Orthophosphate<=>Xanthine+alpha-D-Ribose1-phosphate | Xanthosine + Orthophosphate <=> alpha-D-Ribose 1-phosphate + Xanthine | cytoplasmic | 2.4.2.1 | deoD [spr0738] or pnp [spr0734] | -
Guanine+alpha-D-Ribose1-phosphate<=>Guanosine+Orthophosphate | alpha-D-Ribose 1-phosphate + Guanine <=> Orthophosphate + Guanosine | cytoplasmic | 2.4.2.1, 2.4.2.15 | deoD [spr0738] or pnp [spr0734] | -
D-Ribose5-phosphate<=>alpha-D-Ribose1-phosphate | D-Ribose 5-phosphate <=> alpha-D-Ribose 1-phosphate | cytoplasmic | 5.4.2.2, 5.4.2.7 | pgm [spr1351] or deoB [spr0732] | -
IMP+NAD++H2O=>Xanthosine5'-phosphate+NADH+H+ | H2O + NAD+ + IMP => NADH + H+ + Xanthosine 5'-phosphate | cytoplasmic | 1.1.1.205 | imdH [spr2033] | -
ATP+Xanthosine5'-phosphate+NH3=>AMP+Diphosphate+GMP | NH3 + ATP + Xanthosine 5'-phosphate => AMP + GMP + Diphosphate | cytoplasmic | 6.3.4.1, 6.3.5.2 | guaA [spr1300] | -
ATP+GMP<=>ADP+GDP | ATP + GMP <=> ADP + GDP | cytoplasmic | 2.7.4.8 | gmk [spr1583] | -
GMP+H2O=>Guanosine+Orthophosphate | H2O + GMP => Orthophosphate + Guanosine | cytoplasmic | 3.1.3.5 | spr1057 | -
ATP+Xanthosine5'-phosphate+L-Glutamine+H2O=>AMP+Diphosphate+GMP+L-Glutamate | H2O + ATP + L-Glutamine + Xanthosine 5'-phosphate => AMP + GMP + L-Glutamate + Diphosphate | cytoplasmic | 6.3.5.2 | guaA [spr1300] | -
Xanthosine5'-phosphate+Diphosphate=>Xanthine+5-Phospho-alpha-D-ribose1-diphosphate | Diphosphate + Xanthosine 5'-phosphate => 5-Phospho-alpha-D-ribose 1-diphosphate + Xanthine | cytoplasmic | 2.4.2.22, 2.4.2.8 | hgt [spr0011] or xpt [spr1662] | -
Xanthosine5'-phosphate+H2O=>Xanthosine+Orthophosphate | H2O + Xanthosine 5'-phosphate => Xanthosine + Orthophosphate | cytoplasmic | 3.1.3.5 | spr1057 | -
GDP+Phosphoenolpyruvate=>GTP+Pyruvate | Phosphoenolpyruvate + GDP => Pyruvate + GTP | cytoplasmic | 2.7.1.40 | pykF [spr0797] | -
ADP+Phosphoenolpyruvate=>ATP+Pyruvate | Phosphoenolpyruvate + ADP => Pyruvate + ATP | cytoplasmic | 2.7.1.40 | pykF [spr0797] | -
ATP+GDP<=>ADP+GTP | ATP + GDP <=> GTP + ADP | cytoplasmic | 2.7.4.6 | ndk [spr1775] | -
ATP+AMP=>2ADP | AMP + ATP => 2 ADP | cytoplasmic | 2.7.4.3 | adk [spr0210] | -
AMP+H2O=>Adenosine+Orthophosphate | H2O + AMP => Adenosine + Orthophosphate | cytoplasmic | 3.1.3.5 | spr1057 | -
GTP+H2O=>GMP+Diphosphate | H2O + GTP => GMP + Diphosphate | cytoplasmic | 3.6.1.19, 3.6.1.8 | spr1695 | -
ATP+H2O=>ADP+Orthophosphate | H2O + ATP => Orthophosphate + ADP | cytoplasmic | 3.6.1.15, 3.6.1.3, 3.6.1.5, 3.6.1.8, 3.6.3.14, 3.6.4.1 | atpC [spr1359] or atpD [spr1360] or trkH [spr0426] or atpB [spr1365] or atpH [spr1363] or atpF [spr1364] or atpE [spr1366] or atpA [spr1362] or atpG [spr1361] | -

Genes: deoD, pnp, purM, adk, arcC, gmk, nrdD, guaA, nrdE, nrdF, purD, purL, purE, purA, prsA, prs, hgt, xpt, guaC, pykF, purF, ndk, purH, purN, pgm, deoB, spr1057, apt, spr1695, atpC, atpD, trkH, atpB, atpH, atpF, atpE, atpA, atpG, purC, purB, imdH

Subsystem: Purine metabolism